ALDOC: innate immunity interactions
Curated in InnateDB. Organism: Homo sapiens.

ALDOA interacts with ALDOC (physical association). two hybrid, PMID 25416956